CLTC: pathway-derived functional interactions
Reactome functional interaction network. Organism: Homo sapiens.

CLTC acts on [activation, same complex, shared input] WNT5A.
CLTC acts on [activation] CASP8, FADD, FAS, FASLG, FZD2, FZD5, ROR2.
CLTC is acted on by [activation] ARF6, ARFGAP1.
CLTC is acted on by [catalysis, same complex, shared input] DNM2, MAPK1, RPS6KA1, RPS6KA2, RPS6KA3, RPS6KA4, RPS6KA5, RPS6KA6.
CLTC is acted on by [catalysis] DNAL4.
CLTC is acted on by [expression control] RAD21.
CLTC is functionally linked, without direction, to [same complex, shared input] AAK1, ACAP1, ACTR2, ACTR3, ADRB2, AGFG1, AMPH, AP1B1, AP1G1, AP1M1, AP1M2, AP1S1, AP1S2, AP1S3, AP2A1, AP2A2, AP2B1, AP2M1, AP2S1, APOB, AREG, ARF1, ARPC1A, ARPC2, ARPC3, ARPC4, ARPC5, ARRB1, ARRB2, AVP, AVPR2, BIN1, BTC, CBL, CD3D, CD3G, CD4, CD74, CFTR, CHRM2, CLTA, CLTB, CLTCL1, CTTN, DAB2, DNAJC6, DVL2, EGF, EGFR, EPGN, EPS15L1, EREG, FCHO1, FCHO2, FNBP1, FNBP1L, FZD4, GAK, GAPVD1, GRB2, HBEGF, HGS, HIP1, HIP1R, HLA-DPA1, HLA-DPB1, HLA-DQA1, HLA-DQA2, HLA-DQB1, HLA-DQB2, HLA-DRA, HLA-DRB1, HLA-DRB3, HLA-DRB4, HLA-DRB5, HSPA8, IGF2R, IL7R, ITSN1, KIAA0319, KIF4A, KIF4B, L1CAM, LDLR, LDLRAP1, LRP2, M6PR, NECAP1, NGF, NTRK1, OCRL, PACSIN2, PCSK9, PICALM, PIK3C2A, PIK3CA, PIK3R1, RAB5A, REPS1, REPS2, RPS27A, SCARB2, SGIP1, SH3GL2, SH3KBP1, SLC18A3, SLC2A4, SLC2A8, SNX9, STAM, STAM2, STAT3, STON2, SYNJ1, SYNJ2, SYT1, SYT2, SYT9, TF, TFRC, TGFA, TGOLN2, TRIP10, UBA52, UBB, UBC, VAMP2, VAMP3, VAMP4, VAMP7, VAMP8, VLDLR, WASL.
CLTC is functionally linked, without direction, to [same complex] CLVS1, CLVS2.
CLTC is functionally linked, without direction, to [same reaction] EZR.
CLTC is inhibited by (-) [inhibition, same complex, shared input] EPN1, EPN2, EPS15.
CLTC is inhibited by (-) [inhibition] UBQLN2.